Regulon: YdcR regulon
Species: Methylobacillus flagellatus KT
Database: RegPrecise 3
Regulator family: GntR/MocR
Regulator locus tag: Mfla_1892
Regulog: YdcR - Various betaproteobacteria
Regulator type: Transcription factor
Size: 2 genes in 2 operons
Method: comparative genomics reconstruction; positions are relative to the first gene's start codon

Regulated operons:
- COG0348. Site: ATCTGACACTATAAA-(9)-ATCTGAATCTGTTAT at -93 (score 9.6). Genes: COG0348 (Mfla_1045): Polyferredoxin.
- COG0348. Site: ATCTGACACTATAAA-(9)-ATCTGAATCTGTTAT at -93 (score 9.6). Genes: COG0348 (Mfla_0901): Polyferredoxin.
